Pathway figure: SPOCK1 promotes cancer occurrence by inducing the PI3K/Akt signaling pathway (by Figdraw)
Paper: SPOCK: Master regulator of malignant tumors (Review). Mingyuan Xiao, et al. Mol Med Rep. 2024 Dec;30(6). PMC11487499, F2
Candidate Homo sapiens genes, from OCR of the figure and alias matching: PHGDH, PSAT1, ATF4, MT-TA

Caption: SPOCK1 promotes cancer occurrence by inducing the PI3K/Akt signaling pathway (by Figdraw). SPOCK, SPARC/osteonectin CWCV and Kazal-like domain protein subfamily
